Organism: Homo sapiens

Regulation collected from pathway and interaction resources:
Binding partners, no direction known: ADAM15 [DOMINO, HINT, HPRD, IntAct, SPIKE; PMID 16374509, 10531379, 17145710]; PACSIN1 [HINT, HPRD, HuRI, IntAct, Lit-BM-17; PMID 11082044, 33961781, 25416956, 31515488, 32296183]; PACSIN2 [HINT, HPRD, HuRI, IntAct, Lit-BM-17; PMID 11082044, 33961781, 35271311, 32296183, 26186194]; [this gene product] [HINT, HuRI, Lit-BM-17; PMID 11082044]; SOS1 [HPRD, SPIKE; PMID 14679214, 17145710]; SOS2 [HPRD, SPIKE; PMID 14679214, 17145710]; WASL [HINT, HPRD, HuRI; PMID 11082044]

Intercellular roles and location: intracellular, intracellular intercellular related, plasma membrane

Target: PACSIN3
Identifier: Q9UKS6
Protein name: Protein kinase C and casein kinase substrate in neurons protein 3